Target: hsa-miR-216a-5p
Organism: Homo sapiens
Identifier: MIMAT0000273

Regulation collected from pathway and interaction resources:
AR (Androgen receptor) induces transcription of hsa-miR-216a-5p [TransmiR; PMID 22392644]
TGFB1 (Transforming growth factor beta-1 proprotein) induces transcription of hsa-miR-216a-5p [TransmiR; PMID 19543271]